IFI35 (Homo sapiens): relations recorded in Comparative Toxicogenomics Database
Pathway Commons computed the links between genes from records about chemicals. Many just mean that two genes share a chemical or a treatment in the cited papers.

IFI35 has its expression controlled by IFNA1 [PMID 20370541]; IFNA13 [PMID 20370541]; TGFB1 [PMID 30165855].
IFI35 is affected by 17beta-estradiol [PMID 21185374, 30165855]; 5-fluorouracil [PMID 16101138]; 6alpha-methylprednisolone [PMID 19192274]; BKM120 [PMID 36139627]; Resveratrol [PMID 23557933]; Selenium [PMID 19244175]; Vitamin E [PMID 19244175]; all-trans-retinoic acid [PMID 15498508, 33167477]; aristolochic acid A [PMID 33212167]; azathioprine [PMID 19192274]; bisphenol A [PMID 25181051, 29275510]; calcitriol [PMID 21592394]; cisplatin [PMID 27392435]; cyclosporin A [PMID 20106945, 22147139, 25562108, 27989131]; diclofenac [PMID 19192274]; doxorubicin [PMID 29803840]; ethyl methanesulfonate [PMID 23649840]; glycidyl methacrylate [PMID 36641056]; isotretinoin [PMID 20436886]; ivermectin [PMID 32959892]; lipopolysaccharide [PMID 30501627]; methotrexate [PMID 19192274]; nickel atom [PMID 23195993, 25583101]; perfluorooctanoic acid [PMID 37738295]; sodium aurothiomalate [PMID 19192274].
IFI35 is affected by sodium dodecyl sulfate [PMID 31734321]; sotorasib [PMID 36139627]; tamibarotene [PMID 15498508]; temozolomide [PMID 31758290]; tert-butyl hydroperoxide [PMID 15336504]; testosterone [PMID 21592394]; tofacitinib [PMID 25487280]; trametinib [PMID 36139627]; triclosan [PMID 30510588]; urethane [PMID 28818685]; valproic acid [PMID 29154799]; zidovudine [PMID 20370541].